Caption: Pathway mechanism of compound-1c interacting with spike protein.
Paper: Synthesis and Cytotoxic Activity of Novel Indole Derivatives and Their in silico Screening on Spike Glycoprotein of SARS-CoV-2. Perumal Gobinath, et al. Front Mol Biosci. 2021;8:637989. PMC8144490, F2
Pathway figure: Synthesis and Cytotoxic Activity of Novel Indole Derivatives and Their in silico Screening on Spike Glycoprotein of SARS-CoV-2
